Relations of Homo sapiens PSAT1 in Comparative Toxicogenomics Database, through Pathway Commons
Pathway Commons computed the links between genes from records about chemicals. Many just mean that two genes share a chemical or a treatment in the cited papers.

PSAT1 has its expression controlled by EGF [PMID 24758408]; NAT10 [PMID 35877022]; NOG [PMID 27188386]; PIK3CA [PMID 20453058]; PPARA [PMID 19710929]; TGFB1 [PMID 30165855].
PSAT1 has its state changed by FLOT1 [PMID 22669515, 25895662]; FLOT2 [PMID 22669515, 25895662].
PSAT1 is affected by 1-nitropyrene [PMID 19041380]; 17beta-estradiol [PMID 15757668, 20106945, 20660070, 24758408, 30165855, 31614463 and 1 more]; 2,2',4,4'-Tetrabromodiphenyl ether [PMID 19095052]; 2,3,7,8-tetrachlorodibenzodioxine [PMID 20106945, 21632981, 34747641]; 4,4'-sulfonyldiphenol [PMID 31601247, 34186270]; 8-Br-cAMP [PMID 22079614]; Arsenic Trioxide [PMID 19128835]; Bisphenol B [PMID 34186270]; Copper [PMID 24690739, 30911355]; Dasatinib [PMID 20579391]; Delta(9)-tetrahydrocannabinol [PMID 26504004]; Didecyldimethylammonium [PMID 32763356]; Lactic Acid [PMID 30851411]; N(alpha)-methyl-L-tryptophan [PMID 31054353]; N-methyl-4-phenylpyridinium [PMID 24810058, 28801915]; S-(1,2-dichlorovinyl)-L-cysteine [PMID 33725128]; T-2 toxin [PMID 31863870, 34581912]; Tungsten carbide [PMID 18078969, 23052192]; acrylamide [PMID 32763439]; adefovir pivoxil [PMID 25596134]; aflatoxin B1 [PMID 20106945]; all-trans-retinoic acid [PMID 16249480, 21934132, 23724009, 33167477]; amphotericin B [PMID 28534445]; antimycin A [PMID 33512557]; arachidonic acid [PMID 16704987].
PSAT1 is affected by aristolochic acid A [PMID 33212167]; avobenzone [PMID 31016361]; azoxystrobin [PMID 33512557]; benzo[a]pyrene [PMID 20106945, 20713471, 32417428, 32717239, 34015484]; benzo[a]pyrene diol epoxide I [PMID 20018196]; beta-naphthoflavone [PMID 32858204]; bisphenol A [PMID 20678512, 25181051, 29275510, 30816183, 30903817, 32145629 and 4 more]; bisphenol F [PMID 34186270]; boron molecular entity [PMID 30684454]; butan-1-ol [PMID 29432896]; cadmium atom [PMID 33040242]; cadmium dichloride [PMID 19031917, 23741332, 25596134, 26472689]; cannabidiol [PMID 26504004]; carbamazepine [PMID 24752500, 25979313]; chelator [PMID 30911355]; chloroacetaldehyde [PMID 25596134]; chloropicrin [PMID 26352163]; cholesterol [PMID 26296894]; cidofovir anhydrous [PMID 25596134]; cisplatin [PMID 25596134, 27392435, 27594783]; clodronic acid [PMID 25596134]; cobalt atom [PMID 18078969, 23052192]; cobalt dichloride [PMID 19376846]; copper(II) sulfate [PMID 19549813]; cyclosporin A [PMID 20106945, 21632981, 22147139, 25562108, 25596134, 27989131 and 1 more].
PSAT1 is affected by deguelin [PMID 33512557]; deoxynivalenol [PMID 31863870, 35307453]; diclofenac [PMID 24752500]; dioxygen [PMID 25596134, 26516004]; disodium selenite [PMID 24383545]; disulfiram [PMID 24690739]; dorsomorphin [PMID 27188386]; doxorubicin [PMID 29803840]; ethanol [PMID 29432896]; fenpyroximate [PMID 33512557]; gemcitabine [PMID 17039268]; genistein [PMID 15757668]; hydrogen peroxide [PMID 34581912]; ifosfamide [PMID 25596134]; ivermectin [PMID 32959892]; lamivudine [PMID 15784690]; lucanthone [PMID 21148553]; menadione [PMID 20044591]; methylmercury chloride [PMID 28001369]; mono(2-ethylhexyl) phthalate [PMID 36695872]; naphthoquinone [PMID 23811387]; nickel dichloride [PMID 17312168]; paracetamol [PMID 21420995, 29067470, 30723492]; paraquat [PMID 34097952]; perfluorononanoic acid [PMID 32588087].
PSAT1 is affected by perfluorooctane-1-sulfonic acid [PMID 24301089, 32588087]; perfluorooctanoic acid [PMID 19162173, 32588087, 36326898]; picoxystrobin [PMID 33512557]; pirinixic acid [PMID 19710929]; piroxicam [PMID 21858171]; progesterone [PMID 18037150, 20660070]; prothioconazole [PMID 35048155]; pyrimidifen [PMID 33512557]; quercetin [PMID 21632981]; rotenone [PMID 28374803, 29955902, 33512557]; silicon dioxide [PMID 23806026, 25351596, 25895662]; sodium arsenite [PMID 25879800, 29361514, 34032870]; sulforaphane [PMID 31838189]; sunitinib [PMID 31533062]; tebufenpyrad [PMID 33512557]; thifluzamide [PMID 33512557]; triacsin C [PMID 16704987]; tunicamycin [PMID 29453283, 33545341, 36586010]; valproic acid [PMID 23179753, 29154799, 29501571]; vorinostat [PMID 27188386]; zidovudine [PMID 15784690]; zoledronic acid [PMID 24714768, 25596134].